Pathway: lipid IV(A) biosynthesis
Organism: Escherichia coli (strain K12 / DH10B)

Class: Glycolipid biosynthesis

Sub-pathway: lipid IV(A) from (3R)-3-hydroxytetradecanoyl-[acyl-carrier-protein] and UDP-N-acetyl-alpha-D-glucosamine
Step 1 of 6: Acyl-[acyl-carrier-protein]--UDP-N-acetylglucosamine O-acyltransferase, gene lpxA (ECDH10B_0161), UniProt B1XD50, EC 2.3.1.129
  a (3R)-hydroxyacyl-[ACP] + UDP-N-acetyl-alpha-D-glucosamine = a UDP-3-O-[(3R)-3-hydroxyacyl]-N-acetyl-alpha-D-glucosamine + holo-[ACP] [RHEA:67812]
  Location: Cytoplasm
  Evidence for the pathway: by sequence model
Step 2 of 6: UDP-3-O-acyl-N-acetylglucosamine deacetylase, gene lpxC (ECDH10B_0078), UniProt B1XC73, EC 3.5.1.108
  a UDP-3-O-[(3R)-3-hydroxyacyl]-N-acetyl-alpha-D-glucosamine + H2O = a UDP-3-O-[(3R)-3-hydroxyacyl]-alpha-D-glucosamine + acetate [RHEA:67816]
  Cofactors: Zn(2+)
  Evidence for the pathway: by sequence model
Step 4 of 6: UDP-2,3-diacylglucosamine hydrolase, gene lpxH (ECDH10B_0480), UniProt B1XGC2, EC 3.6.1.54
  UDP-2-N,3-O-bis[(3R)-3-hydroxytetradecanoyl]-alpha-D-glucosamine + H2O = 2-N,3-O-bis[(3R)-3-hydroxytetradecanoyl]-alpha-D-glucosaminyl 1-phosphate + UMP + 2 H(+) [RHEA:25213]
  Cofactors: Mn(2+)
  Location: Cell inner membrane; Peripheral membrane protein; Cytoplasmic side
  Function: Hydrolyzes the pyrophosphate bond of UDP-2,3-diacylglucosamine to yield 2,3-diacylglucosamine 1-phosphate (lipid X) and UMP by catalyzing the attack of water at the alpha-P atom. Involved in the biosynthesis of lipid A, a phosphorylated glycolipid that anchors the lipopolysaccharide to the outer membrane of the cell.
  Evidence for the pathway: by sequence model
Step 5 of 6: Lipid-A-disaccharide synthase, gene lpxB (ECDH10B_0162), UniProt B1XD51, EC 2.4.1.182
  2-N,3-O-bis[(3R)-3-hydroxytetradecanoyl]-alpha-D-glucosaminyl 1-phosphate + UDP-2-N,3-O-bis[(3R)-3-hydroxytetradecanoyl]-alpha-D-glucosamine = lipid A disaccharide (E. coli) + UDP + H(+) [RHEA:22668]
  a lipid X + a UDP-2-N,3-O-bis[(3R)-3-hydroxyacyl]-alpha-D-glucosamine = a lipid A disaccharide + UDP + H(+) [RHEA:67828]
  Evidence for the pathway: by sequence model
Step 6 of 6: Tetraacyldisaccharide 4'-kinase, gene lpxK (ECDH10B_0985), UniProt B1X855, EC 2.7.1.130
  a lipid A disaccharide + ATP = a lipid IVA + ADP + H(+) [RHEA:67840]
  Evidence for the pathway: by sequence model
